Relations between molecules in a Homo sapiens pathway from PathBank.
Pathway Commons derived these pairs by rule from the database's reactions. Any PMIDs belong to those reactions, and may not test the pair.

- ABAT catalyses a step that precedes the step catalysed by ALDH2, AOX1; ALDH6A1 [PMID 1527093, 6418146, 10947204, 11238307, 15304357].
- ACAA2 catalyses a step that precedes the step catalysed by ACAT1 [PMID 676035, 3709573, 4721607, 7649996, 7775433, 7923814 and 14 more]; ALDH6A1 [PMID 1527093, 4721607, 6418146, 7649996, 7775433, 7923814 and 11 more]; DBT [PMID 1429740, 2188967, 2914958, 4721607, 7649996, 7775433 and 15 more]; HMGCS2 [PMID 7649996, 7775433, 7893153, 7923814, 9469587, 9568246 and 10 more]; PCCA, PCCB [PMID 3460076, 8188292, 9469587, 9819701, 10407780].
- ACAD8 catalyses a step that precedes the step catalysed by ACADM, ACADS, ACADSB; ECHS1 [PMID 2565344, 3035565, 7558027, 7698750, 8276399, 8824301 and 8 more].
- ACADM catalyses a step that precedes the step catalysed by ACAD8, ACADSB [PMID 1047780, 2565344, 3035565, 7698750, 8276399, 8973539 and 10 more]; ACADS [PMID 1047780, 2565344, 3035565, 7698750, 8276399, 8973539 and 9 more]; ECHS1 [PMID 1047780, 2565344, 3035565, 3597357, 7558027, 7698750 and 19 more]; IVD [PMID 1047780, 8973539, 9214289, 9469587, 9819701, 10407780 and 1 more].
- ACADS catalyses a step that precedes the step catalysed by ACAD8, ACADSB [PMID 2565344, 3035565, 7698750, 8276399, 12359132, 12359260 and 1 more]; ACADM [PMID 2565344, 3035565, 7698750, 8276399, 12359132, 12359260 and 3 more]; ECHS1 [PMID 2565344, 3035565, 3597357, 7558027, 7698750, 8276399 and 9 more]; IVD.
- ACADSB catalyses a step that precedes the step catalysed by ACAD8 [PMID 1047780, 2565344, 3035565, 7698750, 8276399, 8973539 and 8 more]; ACADM [PMID 1047780, 1730577, 1912723, 2565344, 3035565, 7318031 and 14 more]; ACADS [PMID 1047780, 2565344, 3035565, 7698750, 8276399, 8973539 and 9 more]; ECHS1 [PMID 1047780, 1730577, 1912723, 1988037, 2112956, 2565344 and 21 more]; IVD [PMID 1047780, 8973539, 9214289, 9469587, 9819701, 10407780 and 1 more].
- ACAT1 catalyses a step that precedes the step catalysed by ACAA2 [PMID 676035, 3597357, 3709573, 4062874, 4721607, 7649996 and 17 more]; ALDH2; ALDH6A1 [PMID 676035, 1527093, 6418146, 10947204, 17371050, 20167786 and 1 more]; BCKDHA, DBT [PMID 676035, 1429740, 2188967, 2365818, 2914958, 3718468 and 8 more]; BCKDHB [PMID 676035, 1429740, 2188967, 2365818, 2699399, 2914958 and 10 more]; DLD [PMID 676035, 1429740, 1542694, 2188967, 2365818, 2914958 and 19 more]; HMGCS2 [PMID 676035, 3709573, 5725512, 7893153, 11479731, 17371050]; OXCT1 [PMID 10964512, 11756565].
- ALDH6A1 catalyses a step that precedes the step catalysed by ACADM [PMID 1527093, 2565344, 3035565, 7698750, 8276399, 10947204 and 3 more]; ACAT1 [PMID 676035, 1527093, 6418146, 10947204, 17371050]; HMGCS2 [PMID 1527093, 6418146, 7893153, 10947204]; MCCC1, MCCC2 [PMID 10947204, 11170888]; PCCA, PCCB [PMID 1527093, 3460076, 6765947, 8188292, 8434582, 10947204 and 2 more].
- AUH catalyses a step that precedes the step catalysed by HMGCL [PMID 3082934, 8027038, 11129331, 11738050, 12434311].
- BCAT1 catalyses a step that precedes the step catalysed by BCKDHA, BCKDHB [PMID 2365818, 6933702, 9621512].
- BCKDHA catalyses a step that precedes the step catalysed by BCKDHB [PMID 1429740, 2699399, 2914958, 9665099]; PCCA, PCCB [PMID 3718468, 8434582].
- BCKDHB catalyses a step that precedes the step catalysed by BCKDHA; PCCA, PCCB [PMID 3718468, 8434582].
- DBT catalyses a step that precedes the step catalysed by ACAD8 [PMID 1429740, 2365818, 2914958, 11013134]; ACADM [PMID 1429740, 2914958, 11013134]; ACADSB [PMID 1429740, 2914958, 9621512, 11013134]; ACADS, DLD; IVD [PMID 1429740, 2365818, 2914958, 7640268, 9214289]; PCCA, PCCB [PMID 3718468, 8434582].
- DLD catalyses a step that precedes the step catalysed by BCKDHA, HSD17B10; BCKDHB [PMID 1429740, 2699399, 2914958, 9665099, 15355973]; HMGCS2 [PMID 3174635, 7893153, 9045657, 11479731, 12372595, 16049940 and 1 more]; PCCA, PCCB [PMID 3718468, 8434582].
- ECHS1 catalyses a step that precedes the step catalysed by ABAT; ACADM [PMID 1047780, 2565344, 3035565, 7698750, 7923814, 8188708 and 15 more]; ALDH2 [PMID 12654921, 20195903, 20490924]; ALDH6A1 [PMID 1527093, 6418146, 8188708, 10947204, 11580916]; AOX1 [PMID 4452359, 6137188, 7567999, 7834997, 8962082, 11750882]; HIBCH [PMID 8824301, 13457352, 26251176]; HMGCS2 [PMID 7893153, 20195903, 20490924]; HSD17B10 [PMID 1121275, 4452359, 6137188, 7558027, 7567999, 7649996 and 26 more].
- HIBADH catalyses a step that precedes the step catalysed by ABAT [PMID 7527207, 16466957]; ALDH2, AOX1; ALDH6A1 [PMID 1527093, 7527207, 10947204, 13416257, 16466957].
- HIBCH catalyses a step that precedes the step catalysed by ACAA2 [PMID 13457352, 18371312]; ACAT1 [PMID 3709573, 5725512, 8824301, 13457352, 17371050]; ALDH2, ECHS1; ALDH6A1 [PMID 1527093, 8824301, 10947204, 13457352]; BCKDHA, BCKDHB, DBT [PMID 2188967, 2365818, 3718468, 7918575, 8824301, 9621512 and 4 more]; DLD [PMID 2188967, 2365818, 3174635, 3718468, 7918575, 8076640 and 12 more]; HIBADH [PMID 8824301, 13416257, 13457352, 16466957].
- HMGCL catalyses a step that precedes the step catalysed by ACAA2 [PMID 4721607, 7649996, 7775433, 7923814, 8241273, 8440722 and 10 more]; ACAT1 [PMID 676035, 8027038, 8440722, 11129331, 17371050, 20167786 and 1 more]; HMGCS2 [PMID 7893153, 8027038, 8440722, 11129331, 11479731]; OXCT1 [PMID 6016620, 8027038, 8440722, 8751852, 10964512, 11129331 and 1 more].
- HMGCS2 catalyses a step that precedes the step catalysed by ACAA2 [PMID 7649996, 7775433, 7893153, 7923814, 9469587, 9568246 and 10 more]; ACADSB, ALDH2; ACAT1 [PMID 676035, 3709573, 5725512, 7893153, 11479731, 17371050]; ALDH6A1 [PMID 1527093, 6418146, 7893153, 10947204, 11479731]; BCKDHA, DBT [PMID 1429740, 2188967, 2365818, 2914958, 3718468, 7893153 and 6 more]; BCKDHB [PMID 1429740, 2188967, 2365818, 2699399, 2914958, 3718468 and 8 more]; DLD [PMID 1429740, 1542694, 2188967, 2365818, 2914958, 3174635 and 17 more]; HMGCL [PMID 7893153, 8027038, 8440722, 11129331, 11479731].
- HSD17B10 catalyses a step that precedes the step catalysed by ACAA2 [PMID 7567999, 7649996, 7775433, 7846063, 7923814, 7946524 and 15 more]; ALDH2, DLD; HMGCS2 [PMID 7893153, 17143551, 17143552].
- IVD catalyses a step that precedes the step catalysed by ACADM, ACADS, ACADSB.
- MCEE catalyses a step that precedes the step catalysed by MMUT [PMID 1346616, 1670635, 1970180, 1977311, 2567699, 7909321 and 13 more].
- MMUT catalyses a step that precedes the step catalysed by OXCT1 [PMID 1346616, 2567699, 6016620, 8751852, 8990001, 10964512 and 7 more].
- OXCT1 catalyses a step that precedes the step catalysed by ACAA2 [PMID 18371312]; ACAT1 [PMID 3709573, 6016620, 8751852, 10964512, 11756565, 17371050]; HMGCS2 [PMID 6016620, 7893153, 8751852, 10964512, 11479731, 11756565].
- Each of PCCA, PCCB catalyses a step that precedes the step catalysed by MCEE [PMID 3460076, 6765947, 8188292, 8434582, 11481338, 13752080 and 2 more].
- Coenzyme A is consumed under control of ACAA2, ALDH6A1, DBT.
- acetoacetic acid is consumed under control of OXCT1 [PMID 8751852, 11756565].
- acetoacetyl-CoA is consumed under control of HMGCS2.
- acetyl-CoA is consumed under control of ACAT1, HMGCS2.
- water is consumed under control of ALDH2, ALDH6A1, HMGCS2.
- succinyl-CoA is consumed under control of OXCT1.
- (2S,3S)-3-hydroxy-2-methylbutanoyl-CoA is consumed under control of HSD17B10 [PMID 12696021, 15342248].
- (R)-methylmalonyl-CoA is consumed under control of MMUT [PMID 1670635, 1970180, 1977311, 2567699, 7909321, 8990001 and 10 more].
- (S)-methylmalonyl-CoA is consumed under control of MCEE [PMID 11481338, 13934211].
- (3S)-3-hydroxy-3-methylglutaryl-CoA is consumed under control of HMGCL [PMID 8440722, 11111079, 11129331].
- 2-methylacetoacetyl-CoA is consumed under control of ACAA2, HSD17B10.
- 2-methylbutanoyl-CoA is consumed under control of ACADM, ACADS, ACADSB.
- 2-methylcrotonoyl-CoA is consumed under control of ACADM, ECHS1.
- isobutyryl-CoA is consumed under control of ACAD8, ACADM, ACADS, ACADSB.
- 3-methylbut-2-enoyl-CoA is consumed under control of ACADM, MCCC1, MCCC2.
- isovaleryl-CoA is consumed under control of ACADM, IVD.
- trans-3-methylglutaconyl-CoA is consumed under control of AUH [PMID 3082934, 11738050, 12434311].
- propionyl-CoA is consumed under control of PCCA, PCCB [PMID 6765947, 13752080, 16023992].
- Each of L-leucine, L-valine, L-isoleucine is consumed under control of BCAT1 [PMID 6933702, 9165094].
- NAD(+) is consumed under control of ALDH2, ALDH6A1, DLD.
- Each of L-glutamic acid, (S)-3-aminoisobutyric acid is consumed under control of ABAT.
- Each of 3-methyl-2-oxobutanoic acid, lipoamide, 3-methyl-2-oxovaleric acid, 4-methyl-2-oxopentanoic acid, 2-methyl-1-hydroxypropylthiamine diphosphate, 3-Methyl-1-hydroxybutyl-ThPP, thiamine(1+) diphosphate is consumed under control of BCKDHA, BCKDHB.
- hydrogencarbonate is consumed under control of MCCC1, MCCC2 [PMID 7059658, 7356336, 11170888, 11181649, 11406611, 16023992]; PCCA, PCCB [PMID 3460076, 8188292, 8434582].
- Each of S(8)-(2-methylpropanoyl)dihydrolipoamide, S(8)-(3-methylbutanoyl)dihydrolipoamide, S(8)-(2-methylbutanoyl)dihydrolipoamide is consumed under control of DBT.
- dihydrolipoamide is consumed under control of DLD [PMID 15355973].
- methacrylyl-CoA is consumed under control of ACADM; ECHS1 [PMID 9073515, 26251176].
- (S)-methylmalonaldehydic acid is consumed under control of ABAT, ALDH2, ALDH6A1, AOX1.
- (S)-3-hydroxyisobutyryl-CoA is consumed under control of HIBCH [PMID 8824301].
- 3-hydroxyisovaleryl-CoA is consumed under control of ECHS1.
- 2-oxoglutaric acid is consumed under control of ABAT, BCAT1.
- (S)-3-hydroxyisobutyric acid is consumed under control of ECHS1, HIBADH.
- Coenzyme A is used to produce 2-methylbutanoyl-CoA, NADH, acetyl-CoA, dihydrolipoamide, hydrogencarbonate, isobutyryl-CoA, isovaleryl-CoA, propionyl-CoA.
- Each of acetoacetic acid, succinyl-CoA is used to produce acetoacetyl-CoA, succinic acid.
- acetoacetyl-CoA is used to produce (3S)-3-hydroxy-3-methylglutaryl-CoA, Coenzyme A.
- acetyl-CoA is used to produce (3S)-3-hydroxy-3-methylglutaryl-CoA, Coenzyme A, acetoacetyl-CoA.
- water is used to produce (3S)-3-hydroxy-3-methylglutaryl-CoA, Coenzyme A, NADH, methylmalonic acid, propionyl-CoA; hydrogencarbonate [PMID 7011879, 7574487, 7672338, 10677517, 10938543, 11101628 and 10 more].
- (2S,3S)-3-hydroxy-2-methylbutanoyl-CoA is used to produce 2-methylacetoacetyl-CoA [PMID 12696021, 15342248].
- (R)-methylmalonyl-CoA is used to produce succinyl-CoA.
- (S)-methylmalonyl-CoA is used to produce (R)-methylmalonyl-CoA [PMID 11481338, 13934211].
- (3S)-3-hydroxy-3-methylglutaryl-CoA is used to produce acetoacetic acid [PMID 8440722]; acetyl-CoA.
- 2-methylacetoacetyl-CoA is used to produce acetyl-CoA; (2S,3S)-3-hydroxy-2-methylbutanoyl-CoA [PMID 12696021, 15342248]; propionyl-CoA [PMID 17371050].
- 2-methylbutanoyl-CoA is used to produce 2-methylcrotonoyl-CoA.
- 2-methylcrotonoyl-CoA is used to produce (2S,3S)-3-hydroxy-2-methylbutanoyl-CoA, 2-methylbutanoyl-CoA.
- isobutyryl-CoA is used to produce methacrylyl-CoA.
- 3-methylbut-2-enoyl-CoA is used to produce isovaleryl-CoA, trans-3-methylglutaconyl-CoA.
- Each of isovaleryl-CoA, 3-hydroxyisovaleryl-CoA is used to produce 3-methylbut-2-enoyl-CoA.
- trans-3-methylglutaconyl-CoA is used to produce (3S)-3-hydroxy-3-methylglutaryl-CoA.
- propionyl-CoA is used to produce (S)-methylmalonyl-CoA [PMID 6765947, 13752080, 16023992].
- L-leucine is used to produce 4-methyl-2-oxopentanoic acid, L-glutamic acid.
- NAD(+) is used to produce NADH, hydrogencarbonate, hydron, lipoamide, methylmalonic acid, propionyl-CoA.
- L-glutamic acid is used to produce (S)-3-aminoisobutyric acid, 2-oxoglutaric acid.
- L-valine is used to produce 3-methyl-2-oxobutanoic acid, L-glutamic acid.
- Each of 3-methyl-2-oxobutanoic acid, 3-methyl-2-oxovaleric acid is used to produce 2-methyl-1-hydroxypropylthiamine diphosphate.
- L-isoleucine is used to produce 3-methyl-2-oxovaleric acid, L-glutamic acid.
- lipoamide is used to produce S(8)-(2-methylbutanoyl)dihydrolipoamide, S(8)-(2-methylpropanoyl)dihydrolipoamide, S(8)-(3-methylbutanoyl)dihydrolipoamide [PMID 11839747, 12387880, 15576032]; thiamine(1+) diphosphate.
- hydrogencarbonate is used to produce (S)-methylmalonyl-CoA; trans-3-methylglutaconyl-CoA [PMID 7356336, 11181649, 11406611, 16023992].
- S(8)-(2-methylpropanoyl)dihydrolipoamide is used to produce isobutyryl-CoA; dihydrolipoamide [PMID 1429740, 1943690, 2699399, 7963542, 9665099, 10966480].
- dihydrolipoamide is used to produce NADH, hydron; lipoamide [PMID 15355973].
- S(8)-(3-methylbutanoyl)dihydrolipoamide is used to produce isovaleryl-CoA; dihydrolipoamide [PMID 1943690].
- methacrylyl-CoA is used to produce isobutyryl-CoA; (S)-3-hydroxyisobutyryl-CoA [PMID 9073515, 26251176].
- (S)-methylmalonaldehydic acid is used to produce (S)-3-aminoisobutyric acid, 2-oxoglutaric acid, NADH, hydrogen peroxide, hydrogencarbonate, methylmalonic acid, propionyl-CoA.
- (S)-3-hydroxyisobutyryl-CoA is used to produce (S)-3-hydroxyisobutyric acid, Coenzyme A.
- S(8)-(2-methylbutanoyl)dihydrolipoamide is used to produce 2-methylbutanoyl-CoA; dihydrolipoamide [PMID 1943690].
- methylmalonic acid is used to produce (R)-methylmalonyl-CoA.
- 2-oxoglutaric acid is used to produce (S)-methylmalonaldehydic acid, 3-methyl-2-oxobutanoic acid, 3-methyl-2-oxovaleric acid, 4-methyl-2-oxopentanoic acid, L-glutamic acid.
- (S)-3-aminoisobutyric acid is used to produce (S)-methylmalonaldehydic acid, L-glutamic acid.
- (S)-3-hydroxyisobutyric acid is used to produce (S)-methylmalonaldehydic acid.
- 4-methyl-2-oxopentanoic acid is used to produce 3-Methyl-1-hydroxybutyl-ThPP.
- 2-methyl-1-hydroxypropylthiamine diphosphate is used to produce S(8)-(2-methylbutanoyl)dihydrolipoamide, S(8)-(2-methylpropanoyl)dihydrolipoamide, thiamine(1+) diphosphate.
- 3-Methyl-1-hydroxybutyl-ThPP is used to produce S(8)-(3-methylbutanoyl)dihydrolipoamide, thiamine(1+) diphosphate.
- thiamine(1+) diphosphate is used to produce 2-methyl-1-hydroxypropylthiamine diphosphate, 3-Methyl-1-hydroxybutyl-ThPP.
- ABAT controls production of (S)-3-aminoisobutyric acid, (S)-methylmalonaldehydic acid, 2-oxoglutaric acid, L-glutamic acid.
- ACAA2 controls production of acetyl-CoA, propionyl-CoA.
- ACAD8 controls production of methacrylyl-CoA [PMID 9889013, 11013134, 12359132, 14752098].
- ACADM controls production of 2-methylbutanoyl-CoA, 2-methylcrotonoyl-CoA, 3-methylbut-2-enoyl-CoA, isobutyryl-CoA, isovaleryl-CoA; methacrylyl-CoA [PMID 11013134].
- ACADS controls production of 2-methylcrotonoyl-CoA, methacrylyl-CoA.
- ACADSB controls production of 2-methylcrotonoyl-CoA [PMID 10832746, 11013134]; methacrylyl-CoA.
- ACAT1 controls production of Coenzyme A, acetoacetyl-CoA.
- ALDH2 controls production of NADH, methylmalonic acid.
- ALDH6A1 controls production of propionyl-CoA [PMID 1527093, 10947204]; NADH; hydrogencarbonate [PMID 10947204].
- AOX1 controls production of hydrogen peroxide [PMID 43154, 6380540, 11050152, 11306106, 14709625, 22279051]; methylmalonic acid.
- AUH controls production of (3S)-3-hydroxy-3-methylglutaryl-CoA [PMID 3082934, 12434311].
- BCAT1 controls production of 3-methyl-2-oxovaleric acid, 4-methyl-2-oxopentanoic acid, L-glutamic acid; 3-methyl-2-oxobutanoic acid [PMID 16141215].
- BCKDHA controls production of 2-methyl-1-hydroxypropylthiamine diphosphate, 3-Methyl-1-hydroxybutyl-ThPP, S(8)-(2-methylbutanoyl)dihydrolipoamide, S(8)-(2-methylpropanoyl)dihydrolipoamide, S(8)-(3-methylbutanoyl)dihydrolipoamide, thiamine(1+) diphosphate.
- BCKDHB controls production of S(8)-(2-methylpropanoyl)dihydrolipoamide [PMID 2699399, 9665099]; 2-methyl-1-hydroxypropylthiamine diphosphate, 3-Methyl-1-hydroxybutyl-ThPP, S(8)-(2-methylbutanoyl)dihydrolipoamide, S(8)-(3-methylbutanoyl)dihydrolipoamide, thiamine(1+) diphosphate.
- DBT controls production of 2-methylbutanoyl-CoA, dihydrolipoamide, isobutyryl-CoA, isovaleryl-CoA.
- DLD controls production of NADH, hydron; lipoamide [PMID 15355973].
- ECHS1 controls production of (2S,3S)-3-hydroxy-2-methylbutanoyl-CoA, (S)-methylmalonaldehydic acid, 3-methylbut-2-enoyl-CoA; (S)-3-hydroxyisobutyryl-CoA [PMID 9073515, 26251176].
- HIBADH controls production of (S)-methylmalonaldehydic acid.
- HIBCH controls production of (S)-3-hydroxyisobutyric acid, Coenzyme A.
- HMGCL controls production of acetoacetic acid [PMID 8440722]; acetyl-CoA.
- HMGCS2 controls production of Coenzyme A; (3S)-3-hydroxy-3-methylglutaryl-CoA [PMID 1358203, 7893153, 11479731].
- HSD17B10 controls production of (2S,3S)-3-hydroxy-2-methylbutanoyl-CoA; 2-methylacetoacetyl-CoA [PMID 12696021, 15342248].
- IVD controls production of 3-methylbut-2-enoyl-CoA.
- Each of MCCC1, MCCC2 controls production of trans-3-methylglutaconyl-CoA [PMID 7356336, 11170888, 11181649, 11406611, 16023992].
- MCEE controls production of (R)-methylmalonyl-CoA [PMID 11481338, 13934211].
- MMUT controls production of succinyl-CoA.
- OXCT1 controls production of acetoacetyl-CoA, succinic acid.
- Each of PCCA, PCCB controls production of (S)-methylmalonyl-CoA [PMID 6765947, 13752080, 16023992].
- Coenzyme A reacts with (S)-methylmalonaldehydic acid, 2-methylacetoacetyl-CoA, NAD(+), S(8)-(2-methylbutanoyl)dihydrolipoamide, S(8)-(2-methylpropanoyl)dihydrolipoamide, S(8)-(3-methylbutanoyl)dihydrolipoamide, water.
- acetoacetic acid reacts with succinyl-CoA.
- acetoacetyl-CoA reacts with acetyl-CoA, water.
- acetyl-CoA reacts with water.
- water reacts with (S)-methylmalonaldehydic acid, NAD(+).
- Each of 3-methylbut-2-enoyl-CoA, propionyl-CoA reacts with hydrogencarbonate.
- Each of L-leucine, L-valine, L-isoleucine reacts with 2-oxoglutaric acid.
- NAD(+) reacts with (S)-methylmalonaldehydic acid, dihydrolipoamide.
- L-glutamic acid reacts with (S)-methylmalonaldehydic acid.
- Each of 3-methyl-2-oxobutanoic acid, 3-methyl-2-oxovaleric acid, 4-methyl-2-oxopentanoic acid reacts with thiamine(1+) diphosphate.
- lipoamide reacts with 2-methyl-1-hydroxypropylthiamine diphosphate, 3-Methyl-1-hydroxybutyl-ThPP.
- 2-oxoglutaric acid reacts with (S)-3-aminoisobutyric acid.
- 2-methyl-1-hydroxypropylthiamine diphosphate reacts with 3-Methyl-1-hydroxybutyl-ThPP.
- Found in complexes with one another: BCKDHA, BCKDHB [PMID 3593587, 10745006, 14681455, 17329260].

Genes (30): ABAT, ACAA2, ACAD8, ACADM, ACADS, ACADSB, ACAT1, ALDH2, ALDH6A1, AOX1, AUH, BCAT1, BCKDHA, BCKDHB, DBT, DLD, ECHS1, HIBADH, HIBCH, HMGCL, HMGCS2, HSD17B10, IVD, MCCC1, MCCC2, MCEE, MMUT, OXCT1, PCCA, PCCB
Small molecules (47): (2S,3S)-3-hydroxy-2-methylbutanoyl-CoA; (3S)-3-hydroxy-3-methylglutaryl-CoA; (R)-methylmalonyl-CoA; (S)-3-aminoisobutyric acid; (S)-3-hydroxyisobutyric acid; (S)-3-hydroxyisobutyryl-CoA; (S)-methylmalonaldehydic acid; (S)-methylmalonyl-CoA; 2-methyl-1-hydroxypropylthiamine diphosphate; 2-methylacetoacetyl-CoA; 2-methylbutanoyl-CoA; 2-methylcrotonoyl-CoA; 2-oxoglutaric acid; 3-Methyl-1-hydroxybutyl-ThPP; 3-hydroxyisovaleryl-CoA; 3-methyl-2-oxobutanoic acid; 3-methyl-2-oxovaleric acid; 3-methylbut-2-enoyl-CoA; 4-methyl-2-oxopentanoic acid; Coenzyme A; L-glutamic acid; L-isoleucine; L-leucine; L-valine; NAD(+); NADH; S(8)-(2-methylbutanoyl)dihydrolipoamide; S(8)-(2-methylpropanoyl)dihydrolipoamide; S(8)-(3-methylbutanoyl)dihydrolipoamide; acetoacetic acid; acetoacetyl-CoA; acetyl-CoA; dihydrolipoamide; hydrogen peroxide; hydrogencarbonate; hydron; isobutyryl-CoA; isovaleryl-CoA; lipoamide; methacrylyl-CoA; methylmalonic acid; propionyl-CoA; succinic acid; succinyl-CoA; thiamine(1+) diphosphate; trans-3-methylglutaconyl-CoA; water

Pathway: Methylmalonate Semialdehyde Dehydrogenase Deficiency